Compound: Juvenile hormone I acid
KEGG compound C20992
Also called: (2E,6E,10R,11S)-10,11-Epoxy-7-ethyl-3,11-dimethyl-2,6-tridecadienoate

Properties:
- Formula: C17H28O3
- Exact mass: 280.2038
- Mol weight: 280.4024

Reactions:
- Juvenile hormone I + H2O <=> Juvenile hormone I acid + Methanol (R10983, EC 3.1.1.59)

Cross-references:
- PubChem: 254741450
